KAT2B: innate immunity interactions
Curated in InnateDB. Organism: Homo sapiens.

KAT2B interacts with CREB1 (physical association; KAT2B dna). chromatin immunoprecipitation array, lymphocyte, chronic myeloid leukemia cell line, PMID 18160048
KAT2B interacts with Cpa1 (physical association; Cpa1 dna). chromatin immunoprecipitation assays, pancreatic acinar cell, PMID 18834332
KAT2B interacts with Ctrb1 (physical association; Ctrb1 dna). chromatin immunoprecipitation assays, pancreatic acinar cell, PMID 18834332
KAT2B interacts with FOS (physical association). chromatin immunoprecipitation assay, epithelial cell, embryonic kidney cell line, PMID 25574600
KAT2B interacts with IRF2 (physical association). anti bait coimmunoprecipitation, monocyte, histiocytic lymphoma cell, PMID 11304541; affinity chromatography technology, PMID 11304541
KAT2B interacts with KIF11 (physical association). anti bait coimmunoprecipitation, epithelial cell, embryonic kidney cell line, PMID 17707232; affinity chromatography technology, PMID 17707232
KAT2B interacts with KLK3 (physical association; KLK3 dna). chromatin immunoprecipitation assay, epithelial cell, prostate cancer cell line, PMID 17707232
KAT2B interacts with MYSM1 (physical association). pull down, epithelial cell, embryonic kidney cell line, PMID 17707232; anti tag coimmunoprecipitation, epithelial cell, embryonic kidney cell line, PMID 17707232; affinity chromatography technology, PMID 17707232
KAT2B interacts with TGFBR2 (transcriptional regulation). affinity chromatography technology, epithelial cell, breast adenocarcinoma cell line, PMID 11744689